Mani-EIIA-phosphate (cpd16199) in ModelSEED biochemistry

Formed in:
- HPr-His15-phosphate + Mani-EIIA <=> HPr + Mani-EIIA-phosphate (rxn11145)
Consumed in:
- Mani-EIIA-phosphate + Mani-EIIBC <=> Mani-EIIA + Mani-EIIBC-phosphate (rxn11146)